Equation: an N-hydroxyarylamine + acetyl-CoA = an N-acetoxyarylamine + CoA
Left side:
- an N-hydroxyarylamine [N-hydroxyarylamine]: CHEBI:13792; formula H2NOR, charge 0; SMILES *NO
- acetyl-CoA [acetyl-CoA(4−)]: CHEBI:57288; formula C23H34N7O17P3S, charge -4; SMILES CC(=O)SCCNC(=O)CCNC(=O)[C@H](O)C(C)(C)COP(=O)([O-])OP(=O)([O-])OC[C@H]1O[C@@H](n2cnc3c(N)ncnc32)[C@H](O)[C@@H]1OP(=O)([O-])[O-]
Right side:
- an N-acetoxyarylamine [N-acetoxyarylamine]: CHEBI:21494; formula C2H4NO2R, charge 0; SMILES *NOC(C)=O
- CoA [coenzyme A(4−)]: CHEBI:57287; formula C21H32N7O16P3S, charge -4; SMILES CC(C)(COP(=O)([O-])OP(=O)([O-])OC[C@H]1O[C@@H](n2cnc3c(N)ncnc32)[C@H](O)[C@@H]1OP(=O)([O-])[O-])[C@@H](O)C(=O)NCCC(=O)NCCS
Reaction SMILES (left to right): *NO.CC(=O)SCCNC(=O)CCNC(=O)[C@H](O)C(C)(C)COP(=O)([O-])OP(=O)([O-])OC[C@H]1O[C@@H](N2C=NC3=C2N=CN=C3N)[C@H](O)[C@@H]1OP(=O)([O-])[O-]>>*NOC(C)=O.CC(C)(COP(=O)([O-])OP(=O)([O-])OC[C@H]1O[C@@H](N2C=NC3=C2N=CN=C3N)[C@H](O)[C@@H]1OP(=O)([O-])[O-])[C@@H](O)C(=O)NCCC(=O)NCCS
Status: approved, chemically balanced.

Enzymes curated in Swiss-Prot (16 proteins, 11 organisms):
- Homo sapiens (Human): NAT2 (P11245; experimental; PMID:12222688, PMID:7915226); NAT1 (P18440; physiological direction left-to-right; experimental; PMID:9168895)
- Mesocricetus auratus (Golden hamster): NAT1 (P50292; physiological direction left-to-right; experimental; PMID:2009137, PMID:8081415); NAT2 (P50293; by similarity)
- Salmonella typhimurium (strain LT2 / SGSC1412 / ATCC 700720): nhoA (Q00267; experimental; PMID:1569093, PMID:7889864)
- Bos taurus (Bovine): NAT1 (Q1JPA6; physiological direction left-to-right; by similarity)
- Escherichia coli (strain K12): nhoA (P77567; by similarity)
- Felis catus (Cat) (Felis silvestris catus): NAT1 (O62696; physiological direction left-to-right; by similarity)
- Gallus gallus (Chicken): (P13914; by similarity)
- Macaca mulatta (Rhesus macaque): NAT2 (Q7YRG5; by similarity)
- Mus musculus (Mouse): Nat1 (P50294; physiological direction left-to-right; by similarity); Nat2 (P50295; by similarity)
- Oryctolagus cuniculus (Rabbit): NAT2 (P11246; by similarity); NAT1 (P18605; physiological direction left-to-right; by similarity)
- Rattus norvegicus (Rat): Nat1 (P50297; physiological direction left-to-right; by similarity); Nat2 (P50298; by similarity)

Literature: PMID:3745141

Enzyme classification: EC 2.3.1.118, N-hydroxyarylamine O-acetyltransferase
Gene Ontology function: GO:0046990 N-hydroxyarylamine O-acetyltransferase activity
Cross-references: EcoCyc 2.3.1.118-RXN; MetaCyc 2.3.1.118-RXN; KEGG R08386
Rhea entry RHEA:20277.
